References for The Branched Chain Amino Acid:Cation Symporter (LIVCS) Family (TC 2.A.26)

Braun, P.R., H. Al-Younes, J. Gussmann, J. Klein, E. Schneider, and T.F. Meyer. (2008). Competitive inhibition of amino acid uptake suppresses chlamydial growth: involvement of the chlamydial amino acid transporter BrnQ. J. Bacteriol. 190: 1822-1830.
Guardiola, J., M. De Felice, T. Klopotowski, and M. Iaccarino. (1974). Mutations affecting the different transport systems for isoleucine, leucine, and valine in Escherichia coli K-12. J. Bacteriol. 117: 393-405.
Reizer, J., A. Reizer and M.H. Saier, Jr. (1994). A functional superfamily of sodium/solute symporters. Biochim. Biophys. Acta 1197: 133-166.
Stucky, K., A. Hagting, J.R. Klein, H. Matern, B. Henrich, W.N. Konings and R. Plapp (1995). Cloning and characterization of brnQ, a gene encoding a low-affinity, branched-chain amino acid carrier in Lactobacillus delbruckii subsp. lactis DSM7290. Mol. Gen. Genet. 249: 682-690.
Tauch, A., T. Hermann, A. Burkovski, R. Krämer, A. Pühler and J. Kalinowski (1998). Isoleucine uptake in Corynebacterium glutamicum ATCC 13032 is directed by the brnQ gene product. Arch. Microbiol. 169: 303-312.
Trip, H., N.L. Mulder, and J.S. Lolkema. (2013). Cloning, expression, and functional characterization of secondary amino acid transporters of Lactococcus lactis. J. Bacteriol. 195: 340-350.